Malonyl-CoA biosynthesis in Lepidium virginicum (Virginia pepperweed)

Class: Lipid metabolism

Sub-pathway: malonyl-CoA from acetyl-CoA
Step 1 of 1: Acetyl-coenzyme A carboxylase carboxyl transferase subunit beta, chloroplastic, gene accD, UniProt A4QLB5, EC 2.1.3.15
  N(6)-carboxybiotinyl-L-lysyl-[protein] + acetyl-CoA = N(6)-biotinyl-L-lysyl-[protein] + malonyl-CoA [RHEA:54728]
  Cofactors: Zn(2+)
  Location: Plastid, chloroplast stroma
  Function: Component of the acetyl coenzyme A carboxylase (ACC) complex. Biotin carboxylase (BC) catalyzes the carboxylation of biotin on its carrier protein (BCCP) and then the CO(2) group is transferred by the transcarboxylase to acetyl-CoA to form malonyl-CoA.
  Evidence for the pathway: by sequence model
